Decreased, all-trans retinoic acid (atRA) concentration leads to Decreased, Retinoic Acid Receptor Activation
Key event relationship 3776, AOP-Wiki
Upstream event: Decreased, all-trans retinoic acid (atRA) concentration
Downstream event: Decreased, Retinoic Acid Receptor Activation

Part of:
- Decreased ALDH1A (RALDH) activity leading to decreased fertility via disrupted meiotic initiation of fetal oogonia (AOP 398)